Relations of Homo sapiens KLHL7-DT in Comparative Toxicogenomics Database, through Pathway Commons

KLHL7-DT is affected by S-(1,2-dichlorovinyl)-L-cysteine [PMID 35811015]; bisphenol A [PMID 31715268]; cisplatin [PMID 27392435].